A compound

Properties:
  Sequence: Phe Asn Ala Pro Phe Asp Val Gly Ile Lys Leu Ser Gly Val Gln Tyr Gln Gln His Ser Gln Ala Leu-NH2
  Type: Peptide
  Organism: Homo sapiens

Classification:
  Bioactive peptides > Neuropeptides > Feeding-related peptide

This compound is Obestatin.
KEGG compound C16102

Cross-references:
  PubChem: 47205412
